A drug group

Name of this drug group: Pocenbrodib
KEGG drug group DG03313

[Members]
  D12924  Pocenbrodib (USAN/INN)
  D12925  Pocenbrodib hydrochloride (USAN)
